Reaction: Gibberellin A24 <-> CO2 + Gibberellin A9 (SABIO-RK)

Triticum aestivum: With 2-oxoglutarate as one donor, and incorporation of one atom of oxygen into each donor (EC 1.14.11), GA20ox1D (O04705). Source: Function and transcript analysis of gibberellin-biosynthetic enzymes in wheat (PMID 16160850).
  Gibberellin A24 => CO2 + Gibberellin A9; rate law Michaelis-Menten; recombinant; pH 7.5; Vmax 1.462e-06 ± 5.833e-08 M s^-1, Km(Gibberellin A24) 8.2e-07 ± 8.3e-08 M